Pathway figure: Comparison of models of Wnt signaling
Paper: Parameter-free methods distinguish Wnt pathway models and guide design of experiments. Adam L. MacLean, et al. Proc Natl Acad Sci U S A. 2015 Mar 3;112(9):2652-2657. PMC4352827, F1

Caption: Comparison of models of Wnt signaling. (A) Schematic of the new shuttle model in the absence (Left) and presence (Right) of a Wnt stimulus. DC and Dsh exist in inactive (i) and active (a) forms. P: phosphatase. For a full description of the reactions specifying this model, see . (B) Comparison of models: the shuttle model is compared with four others from literature (–) based on the features that are present–absent in each model.
